# Endogenous depression
Organism: Homo sapiens
Source: DisGeNet, disease

Members (44):
- ACSL4, ADORA2A, ALB, APP, BDNF, CADM1, CNR2, CREBBP, CRH, CSF3, DIXDC1, DRD5, FGF2, FGFR1, FTH1, FTL, GHRL, GLO1, GNAS, GNB1, GSK3A, GSK3B, HTR7, IFNA2, IL6, KCNK2, MIF, MTHFR, NOS1, NPY, NPY1R, NR3C1, PDCD2, PDCD6, POMC, PON1, PTGS2, RELN, S100A10, SELP, SLC6A4, SNAP25, SOD1, TPH2